Kinetic measurements of one enzymatic reaction
Bos taurus: ferrochelatase (EC 4.99.1.1), FECH (P22600). Source: Characterization of ferrochelatase in kidney and erythroleukemia cells (PMID 2310748).
  - forward direction; tissue kidney; rate law Michaelis-Menten; pH 8, 37 °C; concentration(Mesoporphyrin IX) 1.5e-05 M, Km(Zn2+) 3.17e-06 M, Vmax 8.167e-06 mol s^-1 g^-1, concentration(Zn2+) 0 to 5e-06 M

Reaction: Zn2+ + Mesoporphyrin IX <-> 2 H+ + Zinc mesoporphyrin IX (SABIO-RK)